(Gal)3 (GlcNAc)3 (Man)3
KEGG glycan G00885

[Properties]
- Mass: 1600.5
- Composition: (Gal)3 (GlcNAc)3 (Man)3
